MNXR117856: reaction in the MetaNetX namespace

Reaction: L-homomethionine + a reduced flavin + O2 = an oxidized flavin + N-hydroxyhomomethionine + H2O
Not balanced or not checked.

The same reaction in each source database:
- MetaCyc RXN-13014: L-homomethionine + dioxygen + a reduced [NADPH-hemoprotein reductase] => N-hydroxyhomomethionine + H2O + an oxidized [NADPH-hemoprotein reductase] + H+
